Pathway figure: Role of oxidative stress in cartilage damage during OA
Paper: Benefits of antioxidant supplements for knee osteoarthritis: rationale and reality. Ashok Kumar Grover, et al. Nutr J. 2016;15:1. PMC4700773, F1
Candidate Homo sapiens genes, from OCR of the figure and alias matching: SOD1, IL1B, SOD3, SOD2, TNF

Caption: Role of oxidative stress in cartilage damage during OA. OA is hypothesised as a chronic inflammation disease that occurs with gradual changes in the immune system (see Pathophysiology of knee OA). IL-1β and TNF-α and other inflammatory factors increase in OA. This pathway leads to induction of NO synthase, production of larger amounts of NO and a deficiency in SOD and catalase (see Role of ROS in OA). The deficiency in SOD leads to higher levels of superoxide which combines with NO to produce peroxynitrite which can cause telomere erosion by targeting guanine repeats in their DNA telomeres. The net result is a decrease in the synthesis of collagen II. The decrease in catalase results in accumulation of peroxide to increase lipid peroxidation which produces 4-hydroxynonenal. The 4-hydroxynonenal increases factors which breakdown collagen II and also inhibits the expression of collagen II. The net result is the cartilage damage that occurs in OA. Note that the scheme shown here is only a summary
